Curated chemical-gene interactions, Comparative Toxicogenomics Database
Organism: Channa punctata

Effects on cell and tissue processes:
- the compound results in increased progesterone biosynthetic process, in Oocytes (PMID 9353876)

Compound: Mercuric Chloride (MeSH D008627)
